One subsystem of iDPM21RW: Model of Dolosigranulum pigrum 83VPs KB5 (BioModels MODEL2012220003), a genome-scale metabolic model of Dolosigranulum pigrum: 3 reactions and 4 genes.

1. Myo-inositol 1-phosphatase, EC 3.1.3.25
   H2O + 1D-myo-Inositol 1-phosphate => Myo-Inositol + Phosphate  (cytosol)
   Genes: WP_111950215.1
   Rhea 27673, 27672; KEGG R01185; MetaNetX MNXR101570

2. Inositol 2-dehydrogenase, EC 1.1.1.18
   Myo-Inositol + NAD+ => H+ + NADH + 2-Inosose  (cytosol)
   Genes: WP_143333912.1
   Rhea 16949, 16950; KEGG R01183; MetaNetX MNXR100842

3. Triose-phosphate isomerase, EC 5.3.1.1
   Dihydroxyacetone phosphate <=> Glyceraldehyde 3-phosphate  (cytosol)
   Genes: WP_077863339.1 or WP_143333117.1
   Rhea 18585, 18588; KEGG R01015; MetaNetX MNXR104918

Subsystem: Inositol phosphate metabolism - Dolosigranulum pigrum